# Tetraacyldisaccharide 4'-kinase (gene LPXK, UniProt A1A9J2, HMDBP13713); also called Lipid A 4'-kinase

Organism: Escherichia coli APEC O1
EC: 2.7.1.130
Specific function: Transfers the gamma-phosphate of ATP to the 4'-position of a tetraacyldisaccharide 1-phosphate intermediate (termed DS-1-P) to form tetraacyldisaccharide 1,4'-bis-phosphate (lipid IVA).
Domains: LpxK (PF02606)

## Associated metabolites
Lipid IVA

## Pathways
lipid IV(A) biosynthesis; Lipopolysaccharide biosynthesis (map00540)

## Gene Ontology
Biological process: lipid A biosynthetic process
Molecular function: ATP binding; tetraacyldisaccharide 4'-kinase activity

## References
PMID 17293413